Isopentenyl diphosphate biosynthesis via DXP pathway in Escherichia coli O17:K52:H18 (strain UMN026 / ExPEC)

Class: Isoprenoid biosynthesis

Sub-pathway: isopentenyl diphosphate from 1-deoxy-D-xylulose 5-phosphate
Step 2 of 6: 2-C-methyl-D-erythritol 4-phosphate cytidylyltransferase, gene ispD (ECUMN_3071), UniProt B7N6X7, EC 2.7.7.60
  2-C-methyl-D-erythritol 4-phosphate + CTP + H(+) = 4-CDP-2-C-methyl-D-erythritol + diphosphate [RHEA:13429]
  Function: Catalyzes the formation of 4-diphosphocytidyl-2-C-methyl-D-erythritol from CTP and 2-C-methyl-D-erythritol 4-phosphate (MEP).
  Evidence for the pathway: by sequence model
Step 3 of 6: 4-diphosphocytidyl-2-C-methyl-D-erythritol kinase, gene ispE (ECUMN_1505), UniProt B7N419, EC 2.7.1.148
  4-CDP-2-C-methyl-D-erythritol + ATP = 4-CDP-2-C-methyl-D-erythritol 2-phosphate + ADP + H(+) [RHEA:18437]
  Function: Catalyzes the phosphorylation of the position 2 hydroxy group of 4-diphosphocytidyl-2C-methyl-D-erythritol.
  Evidence for the pathway: by sequence model
Step 4 of 6: 2-C-methyl-D-erythritol 2,4-cyclodiphosphate synthase, gene ispF (ECUMN_3070), UniProt B7N6X6, EC 4.6.1.12
  4-CDP-2-C-methyl-D-erythritol 2-phosphate = 2-C-methyl-D-erythritol 2,4-cyclic diphosphate + CMP [RHEA:23864]
  Cofactors: a divalent metal cation
  Evidence for the pathway: by sequence model
Step 5 of 6: 4-hydroxy-3-methylbut-2-en-1-yl diphosphate synthase (flavodoxin), gene ispG (ECUMN_2835), UniProt B7N6A3, EC 1.17.7.3
  (2E)-4-hydroxy-3-methylbut-2-enyl diphosphate + oxidized [flavodoxin] + H2O + 2 H(+) = 2-C-methyl-D-erythritol 2,4-cyclic diphosphate + reduced [flavodoxin] [RHEA:43604]
  Cofactors: [4Fe-4S] cluster
  Function: Converts 2C-methyl-D-erythritol 2,4-cyclodiphosphate (ME-2,4cPP) into 1-hydroxy-2-methyl-2-(E)-butenyl 4-diphosphate.
  Evidence for the pathway: by sequence model
Step 6 of 6: 4-hydroxy-3-methylbut-2-enyl diphosphate reductase, gene ispH (ECUMN_0030), UniProt B7N7Q3, EC 1.17.7.4
  isopentenyl diphosphate + 2 oxidized [2Fe-2S]-[ferredoxin] + H2O = (2E)-4-hydroxy-3-methylbut-2-enyl diphosphate + 2 reduced [2Fe-2S]-[ferredoxin] + 2 H(+) [RHEA:24488]
  dimethylallyl diphosphate + 2 oxidized [2Fe-2S]-[ferredoxin] + H2O = (2E)-4-hydroxy-3-methylbut-2-enyl diphosphate + 2 reduced [2Fe-2S]-[ferredoxin] + 2 H(+) [RHEA:24825]
  Cofactors: [4Fe-4S] cluster
  Function: Catalyzes the conversion of 1-hydroxy-2-methyl-2-(E)-butenyl 4-diphosphate (HMBPP) into a mixture of isopentenyl diphosphate (IPP) and dimethylallyl diphosphate (DMAPP). Acts in the terminal step of the DOXP/MEP pathway for isoprenoid precursor biosynthesis.
  Evidence for the pathway: by sequence model
